Adenosine diphosphate ribose
Organism: Homo sapiens

Receptors in cell-cell communication lists:
1. CD38 (ADP-ribosyl cyclase/cyclic ADP-ribose hydrolase 1): listed by MEBOCOST; metabolite transporter
2. TRPM2 (Transient receptor potential cation channel subfamily M member 2): listed by MEBOCOST; metabolite receptor; PMID 22493272